# kynurenate,acceptor:oxygen oxidoreductase (hydroxylating)
KEGG reaction R03441

[Equation]
4-Hydroxy-2-quinolinecarboxylic acid + Reduced acceptor + Oxygen <=> 7,8-Dihydro-7,8-dihydroxykynurenate + Acceptor

[Compounds]
  Oxygen (C00007, O2)
  Acceptor (C00028)
  Reduced acceptor (C00030)
  7,8-Dihydro-7,8-dihydroxykynurenate (C01249, C10H9NO5)
  4-Hydroxy-2-quinolinecarboxylic acid (C01717, C10H7NO3)

[Substrate-product pairs]
  7,8-Dihydro-7,8-dihydroxykynurenate / 4-Hydroxy-2-quinolinecarboxylic acid (RC00091)

[Enzymes]
  kynurenine 7,8-hydroxylase (EC 1.14.99.2)

[Cross-references]
  RHEA: 11971
